3-hydroxy-3-methylglutaryl-coenzyme A reductase 2 (HMG2, YLR450W, UniProt P12684); also called HMG-CoA reductase 2

Organism: Saccharomyces cerevisiae S288C
EC: 1.1.1.34
Location: Endoplasmic reticulum membrane; Multi-pass membrane protein
General function: Involved in hydroxymethylglutaryl-CoA reductase (NADPH) activity
Specific function: This transmembrane glycoprotein is involved in the control of cholesterol biosynthesis. It is the rate-limiting enzyme of the sterol biosynthesis

Reactions:
3-Hydroxy-3-methylglutaryl-CoA + NADPH => (R)-Mevalonic acid + NADP + Coenzyme A
NADP + (R)-Mevalonic acid + Coenzyme A <=> 3-Hydroxy-3-methylglutaryl-CoA + hydron + NADPH

Pathways:
Cholesterol biosynthesis and metabolism CE(10:0) (PW002545); Cholesterol biosynthesis and metabolism CE(12:0) (PW002548); Cholesterol biosynthesis and metabolism CE(14:0) (PW002544); Cholesterol biosynthesis and metabolism CE(16:0) (PW002550); Cholesterol biosynthesis and metabolism CE(18:0) (PW002551); Terpenoid backbone biosynthesis (ec00900)

Metabolites:
Coenzyme A; 22b-Hydroxycholesterol; NADPH; NADP; (R)-Mevalonic acid; 3-Hydroxy-3-methylglutaryl-CoA; hydron; (R)-Mevalonate

Gene Ontology:
Component: membrane part; intrinsic to membrane; integral to membrane; cell part
Function: hydroxymethylglutaryl-CoA reductase (NADPH) activity; binding; nucleotide binding; oxidoreductase activity; cofactor binding; oxidoreductase activity, acting on CH-OH group of donors; catalytic activity; oxidoreductase activity, acting on the CH-OH group of donors, NAD or NADP as acceptor; NADP or NADPH binding; coenzyme binding
Process: lipid metabolic process; cellular lipid metabolic process; cellular metabolic process; isoprenoid metabolic process; isoprenoid biosynthetic process; primary metabolic process; coenzyme A metabolic process; oxidation reduction; cofactor metabolic process; coenzyme metabolic process; metabolic process

References:
PMID 3065625, PMID 9169871, PMID 3526336, PMID 14562106, PMID 16847258, PMID 17330950, PMID 18407956